microRNA: hsa-miR-4736
Species: Mus musculus
Database: miRTarBase
Content: experimentally tested microRNA to target interactions; genes are those of the organism named

Weak evidence from HITS-CLIP聽, PMID 24038734 (3):
Gnl1, Rgs4, Serpine1
